Protein: CHEK2 (checkpoint kinase 2)
Species: Homo sapiens
Database: PhosphoSitePlus regulatory sites
Protein type: EC 2.7.11.1; KINASE; Kinase, protein; Protein kinase, CAMK; Protein kinase, Ser/Thr (non-receptor); Tumor suppressor
UniProt: O96017

Modified sites with a known effect (26):
- S19 phosphorylation: SHGSSACsQPHGSVT | function: molecular association, regulation; enzymatic activity, induced | process: cell cycle regulation | protein binding: Chk2 (induced) | note: S19A mutant shows impaired dimerization and does not promote Hdmx degradation | PMID 16940182
- T26 phosphorylation: SQPHGSVtQSQGSSS | function: phosphorylation; enzymatic activity, induced | PMID 12024051
- S28 phosphorylation: PHGSVTQsQGSSSQS | function: phosphorylation; enzymatic activity, induced | PMID 12024051
- S33 phosphorylation: TQSQGSSsQSQGISS | function: molecular association, regulation; enzymatic activity, induced | process: cell cycle regulation | protein binding: Chk2 (induced); PPP2CA (disrupted) | note: S19A mutant shows impaired dimerization and does not promote Hdmx degradation | PMID 16940182; 20160490
- S35 phosphorylation: SQGSSSQsQGISSSS | function: molecular association, regulation; enzymatic activity, induced | process: cell cycle regulation | protein binding: Chk2 (induced); PPP2CA (disrupted) | note: S19A mutant shows impaired dimerization and does not promote Hdmx degradation | PMID 16940182; 20160490
- T68 phosphorylation: SSLETVStQELYSIP | function: molecular association, regulation; intracellular localization; protein conformation; phosphorylation; enzymatic activity, induced | process: cell cycle regulation; carcinogenesis, induced; carcinogenesis, altered; carcinogenesis, inhibited; cell growth, inhibited; apoptosis, induced; signaling pathway regulation; DNA repair, induced; autophagy, induced; cell growth, induced; DNA repair, altered; apoptosis, inhibited; cytoskeletal reorganization; translation, induced | protein binding: PKM (induced); PARP1 (induced); PLK1 (induced); ULK1 (induced); MDC1 (induced); ERK2 (induced); NBS1 (induced); Chk2 (induced) | note: ATM signaling | PMID 10744722; 11025670; 11085506; 11390408; 11668173; 11901158; 12024051; 12607004; 15048074; 15342622; 15618221; 16150728; 16478990; 16794575; 16940182; 17283158; 17698850; 18948271; 18987440; 20372057; 20406977; 21772273; 21874023; 24844881; 25299772; 27753536; 30001349; 31597105; 32942996; 33355621; 33851958; 33857133; 33901880; 33961649; 34244606; 34711990; 35513056; 35740063; 35999268; 36273494; 36692427; 38354228
- S73 phosphorylation: VSTQELYsIPEDQEP | function: molecular association, regulation; phosphorylation; enzymatic activity, induced | process: cell cycle regulation | PMID 16481012
- S140 phosphorylation: TDKYRTYsKKHFRIF | domain FHA | function: protein conformation; enzymatic activity, induced | protein binding: PLK1 (induced) | note: dimerization and activation of of Chk2 | PMID 18948271
- Y156 phosphorylation: EVGPKNSyIAYIEDH | domain FHA | function: molecular association, regulation | process: cell cycle regulation; chromatin organization, altered | protein binding: TTK (induced) | note: induces HEC1 binding to TTK | PMID 35851582
- S164 phosphorylation: IAYIEDHsGNGTFVN | domain FHA | function: enzymatic activity, inhibited | process: cell cycle regulation | note: mutation of this site impairs checkpoint recovery | PMID 20126263
- T205 phosphorylation: VFVFFDLtVDDQSVY | function: enzymatic activity, inhibited | process: cell cycle regulation | note: mutation of this site impairs checkpoint recovery | PMID 20126263
- S210 phosphorylation: DLTVDDQsVYPKALR | function: enzymatic activity, inhibited | process: cell cycle regulation | note: mutation of this site impairs checkpoint recovery | PMID 20126263
- K235 acetylation: SGACGEVkLAFERKT | domain Pkinase | function: enzymatic activity, induced | process: cell cycle regulation | PMID 30902968; 31209362
- K249 acetylation: TCKKVAIkIISKRKF | function: enzymatic activity, induced | note: DDR-mediated cell death in oxidative stress | PMID 30902968
- S372 phosphorylation: KITDFGHsKILGETS | domain Pkinase | function: intracellular localization | note: chromatin targeting of S372, S379, T389, singly and T383/389, T378/S379 | PMID 20713355
- T378 O-GlcNAc: HSKILGEtSLMRTLC | domain Pkinase | function: protein stabilization | process: carcinogenesis, induced; cell growth, induced | PMID 33690219
- T378 phosphorylation: HSKILGEtSLMRTLC | domain Pkinase | function: intracellular localization | note: chromatin targeting of S372, S379, T389, singly and T383/389, T378/S379 | PMID 20713355
- S379 phosphorylation: SKILGETsLMRTLCG | domain Pkinase | function: ubiquitination; intracellular localization; enzymatic activity, induced | process: apoptosis, induced | PMID 18644861; 20713355
- T383 phosphorylation: GETSLMRtLCGTPTY | domain Pkinase | function: ubiquitination; intracellular localization; protein conformation; enzymatic activity, induced | PMID 11390408; 12805407; 16794575; 17698850; 20713355
- T387 phosphorylation: LMRTLCGtPTYLAPE | domain Pkinase | function: intracellular localization; protein conformation; enzymatic activity, induced | process: cell cycle regulation | PMID 11390408; 12805407; 15361830; 16794575; 17698850; 20713355
- T389 phosphorylation: RTLCGTPtYLAPEVL | domain Pkinase | function: intracellular localization; phosphorylation | note: prerequisite for T387 phosphorylation; chromatin targeting of S372, S379, T389, singly and T383/389, T378/S379 | PMID 20713355
- Y390 phosphorylation: TLCGTPTyLAPEVLV | domain Pkinase | function: intracellular localization; enzymatic activity, induced | note: chromatin targeting of S372, S379, T389, singly and T383/389, T378/S379 | PMID 20713355
- S456 phosphorylation: PEVWAEVsEKALDLV | domain Pkinase | function: protein degradation; ubiquitination | process: apoptosis, induced | note: reduction in apoptotic response to DNA damage | PMID 17715138
- S516 phosphorylation: PQVLAQPsTSRKRPR | function: enzymatic activity, induced | process: cell cycle regulation; apoptosis, induced; transcription, induced | note: CRp53 | PMID 12805407; 12855706; 26391395; 30573684; 36007676
- T517 phosphorylation: QVLAQPStSRKRPRE | function: intracellular localization | note: found in nucleus and chromatin upon exposure with Tax | PMID 17698850
- K520 phosphorylation: AQPSTSRkRPREGEA | function: phosphorylation; enzymatic activity, induced | process: cell cycle regulation | protein binding: Chk2 (induced) | PMID 31209362
